Pathway figure: Polyisoprenylated Cysteinyl Amide Inhibitors: A Novel Approach to Controlling Cancers with Hyperactive Growth Signaling
Paper: Polyisoprenylated Cysteinyl Amide Inhibitors: A Novel Approach to Controlling Cancers with Hyperactive Growth Signaling. Nazarius S. Lamango, et al. Curr Med Chem. 2021 Jun 11;28(18):3476-3489. PMC9175089, F6
Candidate Homo sapiens genes, from OCR of the figure and alias matching: EGF, KRAS, RHOA, RAC1, CDC42

Caption: Cellular processes inhibited by the PCAIs suggest interactions with receptor tyrosine kinase (RTKs) signal transduction pathway intermediates. Polyisoprenylated proteins (blue circles) are the most likely direct targets of the PCAIs as they are depleted from cancer cells treated with the analogs. Fascin and vinculin that contribute to the formation of focal adhesion complexes are also depleted. In combination with the inhibition of F-actin, processes that depend on the filamentous actin cytoskeleton and focal adhesion, such as cell migration and angiogenesis, are largely abolished at low to submicromolar concentrations of the PCAIs. Cancers with such drivers as the growth factors EGF and VEGF and the RTKs, which occur upstream of the polyisoprenylated proteins, are also prone to inhibition by virtue of their dependence on the G-proteins as signaling mediators. (A higher resolution / colour version of this figure is available in the electronic copy of the article).
